hsa-miR-6716-3p
Homo sapiens, miRTarBase

Content: experimentally tested microRNA to target interactions; genes are those of the organism named

Weak evidence from PAR-CLIP, PMID 20371350 (2):
CDK6, NARS1

Weak evidence from PAR-CLIP, PMID 21572407 (1):
- CALR (calreticulin)

Weak evidence from PAR-CLIP, PMID 22291592 (1):
- ENPP1 (ectonucleotide pyrophosphatase/phosphodiesterase 1)
